MNXR202779: reaction in the MetaNetX namespace

Reaction: 9-hydroxy-octadecanoate + 1,2,3-tri-(10Z)-heptadecenoylglycerol = 9-(10Z-heptadecenoyloxy)-octadecanoate + 1,3-di-(10Z-heptadecenoyl)-glycerol
Mass and charge balanced.
Compounds:
- 9-hydroxy-octadecanoate (MNXM104659; chebi:136286), C18H35O3, charge -1, SMILES CCCCCCCCCC(O)CCCCCCCC(=O)[O-]
- 1,2,3-tri-(10Z)-heptadecenoylglycerol (MNXM1378632; chebi:194143), C54H98O6, charge 0, SMILES CCCCCC/C=C\CCCCCCCCC(=O)OCC(COC(=O)CCCCCCCC/C=C\CCCCCC)OC(=O)CCCCCCCC/C=C\CCCCCC
- 9-(10Z-heptadecenoyloxy)-octadecanoate (MNXM1378633; chebi:194145), C35H65O4, charge -1, SMILES CCCCCC/C=C\CCCCCCCCC(=O)OC(CCCCCCCCC)CCCCCCCC(=O)[O-]
- 1,3-di-(10Z-heptadecenoyl)-glycerol (MNXM1409510; chebi:228205), C37H68O5, charge 0, SMILES CCCCCC/C=C\CCCCCCCCC(=O)OCC(O)COC(=O)CCCCCCCC/C=C\CCCCCC

The same reaction in each source database:
- Rhea 77947: 1,2,3-tri-(10Z)-heptadecenoylglycerol + 9-hydroxy-octadecanoate = 1,3-di-(10Z-heptadecenoyl)-glycerol + 9-(10Z-heptadecenoyloxy)-octadecanoate
